MNXR114724: (2S)-flavan-3-ol:NADP+ oxidoreductase

Reaction: 3-hydroxy-2-phenylchromenylium + H(+) + 2 NADPH = 2 NADP(+) + cis-(+)-3-Flavanol
Mass and charge balanced.
Compounds:
- 3-hydroxy-2-phenylchromenylium (MNXM14561; chebi:36113), C15H11O2, charge 1, SMILES OC1=C(C2=CC=CC=C2)[O+]=C2C=CC=CC2=C1
- H(+) (MNXM1; mnx:PROTON), H, charge 1, SMILES [H+]
- NADPH (MNXM738702; chebi:57783), C21H26N7O17P3, charge -4, SMILES NC(=O)C1=CN([C@@H]2O[C@H](COP(=O)([O-])OP(=O)([O-])OC[C@H]3O[C@@H](N4C=NC5=C4N=CN=C5N)[C@H](OP(=O)([O-])[O-])[C@@H]3O)[C@@H](O)[C@H]2O)C=CC1
- NADP(+) (MNXM5; chebi:58349), C21H25N7O17P3, charge -3, SMILES NC(=O)C1=CC=C[N+]([C@@H]2O[C@H](COP(=O)([O-])OP(=O)([O-])OC[C@H]3O[C@@H](N4C=NC5=C4N=CN=C5N)[C@H](OP(=O)([O-])[O-])[C@@H]3O)[C@@H](O)[C@H]2O)=C1
- cis-(+)-3-Flavanol (MNXM730504; chebi:182420), C15H14O2, charge 0, SMILES O[C@H]1CC2=C(C=CC=C2)O[C@H]1C1=CC=CC=C1
EC numbers: 1.3.1.112 (anthocyanidin reductase [(2S)-flavan-3-ol-forming])

The same reaction in each source database:
- KEGG R11427 ((2S)-flavan-3-ol:NADP+ oxidoreductase): (2S,3S)-Flavan-3-ol + 2 NADP+ <=> Anthocyanidin with a 3-hydroxy group + 2 NADPH + H+
